Reaction: D-glucose + 2 L-rhamnopyranose + diosgenin = dioscin + 3 H2O
Mass and charge balanced.

The same reaction in each source database:
- KEGG: Dioscin + 3 H2O <=> D-Glucose + 2 L-Rhamnose + Diosgenin
- MetaCyc: dioscin + 3 H2O => D-glucopyranose + 2 L-rhamnopyranose + diosgenin
- Rhea: dioscin + 3 H2O = diosgenin + 2 L-rhamnopyranose + D-glucose
- ModelSEED: 3 H2O + Dioscin = D-Glucose + 2 L-Rhamnose + Diosgenin
- ModelSEED: 3 H2O + 3-O-[alpha-L-Rha-(1->4)-[alpha-L-Rha-(1->2)]-beta-D-Glc]-diosgenin = D-Glucose + 2 L-Rhamnose + (3beta,25R)-spirost-5-en-3-ol

Names: 3-O-[alpha-L-Rha-(1->4)-[alpha-L-Rha-(1->2)]-beta-D-Glc]diosgenin hydrolase (diosgenin-forming); dioscin glycosidase (diosgenin-forming)
EC numbers: 3.2.1.189 (dioscin glycosidase (diosgenin-forming))
Source identifiers: KEGG R10581, MetaCyc RXN-14573, Rhea 36827, ModelSEED rxn40339, ModelSEED rxn45667
MetaNetX MNXR150875
